Ortholog: WPP domain-interacting tail-anchored protein
KEGG ortholog K27867
Symbol: WIT

## Functional classification
KEGG Orthology (KO) > Brite Hierarchies > Protein families: genetic information processing > Chromosome and associated proteins
Chromosome and associated proteins > Eukaryotic type > Centrosome formation proteins > LINC complex

## Genes in model organisms
Arabidopsis thaliana (thale cress): WIT2, WIT1
Oryza sativa japonica (Japanese rice): 107277375, 4338189

## References
Zhao Q et al. Two distinct interacting classes of nuclear envelope-associated coiled-coil proteins are required for the tissue-specific nuclear envelope targeting of  Arabidopsis RanGAP. Plant Cell 20:1639-51 (2008) doi:10.1105/tpc.108.059220
